Primary metabolic pathway representing distinctive metabolic dys-regulation among GO, GD, and healthy control
Comparative assessment of Graves’ disease and main extrathyroidal manifestation, Graves’ ophthalmopathy, by non-targeted metabolite profiling of blood and orbital tissue. Dong Yoon Ji, et al. Sci Rep. 2018;8:9262. PMC6006143, Figure 5

Primary metabolic pathway representing distinctive metabolic dys-regulation among GO, GD, and healthy control. Pathway is manually re-organized for visual clarification and better explanatory overview on based on metabolites that are present at different concentrations and mappable into central carbon and nitrogen metabolism. Metabolite labeled with red color shows different levels of concentration both in GC and GO compared to healthy controls. Metabolite labeled with blue color presents exclusive difference in metabolites contents between GO and the healthy control whereas green color shows the significantly different abundance only in GD compared to healthy controls (p < 0.1). The relative concentrations are present as box-and-whisker plot indicating 1 × S.E. and 1.96 × S.E., respectively.
